Organisms with evidence: not recorded in this copy
Source: MetaCyc

Reaction steps:
1. oxygen + indole => 2-formylaminobenzaldehyde (EC 1.13.11.17)
   enzyme: indole 2,3-dioxygenase, gene not recorded; cofactors: FAD, Cu2+; inhibited by atabrine
   enzyme: indole 2,3-dioxygenase, gene not recorded; cofactors: FAD, Cu2+; inhibited by diethyldithiocarbamate, atabrine
   enzyme: indole 2,3-dioxygenase, gene not recorded; cofactors: FAD, Cu2+
2. 2-formylaminobenzaldehyde + H2O => O-aminobenzaldehyde + formate + H+ (EC 3.5.1.-)
   no enzyme is linked to this step in the database
3. O-aminobenzaldehyde + oxygen + NADPH + H+ => anthranil + NADP+ + 2 H2O (EC 1.14.13.-)
   no enzyme is linked to this step in the database
4. O-aminobenzaldehyde + oxygen + NADPH => anthranilate + NADP+ + H2O (EC 1.14.13.-)
   no enzyme is linked to this step in the database
   follows step 2

This is the pathway indole degradation to anthranil and anthranilate

Identifier: PWY-7430
Pathway class: Aromatic Compound Degradation
Expected taxonomic range: Viridiplantae
